# hsa-miR-3666

Organism: Homo sapiens
Source: miRTarBase
Content: experimentally tested microRNA to target interactions; genes are those of the organism named

Repressed targets with strong evidence (1):
- PFKFB3 (6-phosphofructo-2-kinase/fructose-2,6-biphosphatase 3): Luciferase reporter assay, Western blotting, qRT-PCR; PMID 32982293

Weak evidence from HITS-CLIP, PMID 19536157 (15):
- C3orf18 (chromosome 3 open reading frame 18)
- CDCA4 (cell division cycle associated 4)
- CHERP (calcium homeostasis endoplasmic reticulum protein)
- DTX4 (deltex E3 ubiquitin ligase 4)
- FAM114A1 (family with sequence similarity 114 member A1)
- FKTN (fukutin)
- IFNLR1 (interferon lambda receptor 1)
- IGF2R (insulin like growth factor 2 receptor)
- KBTBD6 (kelch repeat and BTB domain containing 6)
- KLRD1 (killer cell lectin like receptor D1)
- MED8 (mediator complex subunit 8)
- MOCS2 (molybdenum cofactor synthesis 2)
- RFXAP (regulatory factor X associated protein)
- RNF125 (ring finger protein 125)
- TMTC1 (transmembrane O-mannosyltransferase targeting cadherins 1)

Weak evidence from HITS-CLIP, PMID 21572407 (1):
- THAP6 (THAP domain containing 6)

Weak evidence from HITS-CLIP, PMID 23313552 (6):
PRPF4 CEMIP2 ZNF529 BTG1 JARID2 RUNDC1

Weak evidence from HITS-CLIP, PMID 23824327 (68):
- ACP6 (acid phosphatase 6, lysophosphatidic)
- ADM2 (adrenomedullin 2)
- AGO3 (argonaute RISC catalytic component 3)
- ANKRD9 (ankyrin repeat domain 9)
- ARL17B (ARF like GTPase 17B)
- ATF7IP (activating transcription factor 7 interacting protein)
- BMERB1 (bMERB domain containing 1)
- C4orf36 (chromosome 4 open reading frame 36)
- CCR6 (C-C motif chemokine receptor 6)
- CDK4 (cyclin dependent kinase 4)
- CINP (cyclin dependent kinase 2 interacting protein)
- CYB5D1 (cytochrome b5 domain containing 1)
- CYP20A1 (cytochrome P450 family 20 subfamily A member 1)
- DUSP18 (dual specificity phosphatase 18)
- F2RL1 (F2R like trypsin receptor 1)
- FAM120AOS (family with sequence similarity 120 member A opposite strand)
- FAM217B (family with sequence similarity 217 member B)
- FIG4 (FIG4 phosphoinositide 5-phosphatase)
- FLYWCH2 (FLYWCH family member 2)
- GP2 (glycoprotein 2)
- GPR82 (G protein-coupled receptor 82)
- IL23R (interleukin 23 receptor)
- IRF1 (interferon regulatory factor 1)
- KDELR1 (KDEL endoplasmic reticulum protein retention receptor 1)
- LILRA2 (leukocyte immunoglobulin like receptor A2)
- MASTL (microtubule associated serine/threonine kinase like)
- MED18 (mediator complex subunit 18)
- MYH11 (myosin heavy chain 11)
- NAA50 (N-alpha-acetyltransferase 50, NatE catalytic subunit)
- NARS1 (asparaginyl-tRNA synthetase 1)
- NF2 (NF2, moesin-ezrin-radixin like (MERLIN) tumor suppressor)
- NFE2L1 (NFE2 like bZIP transcription factor 1)
- NIP7 (nucleolar pre-rRNA processing protein NIP7)
- NKAP (NFKB activating protein)
- NOM1 (nucleolar protein with MIF4G domain 1)
- ODF4 (outer dense fiber of sperm tails 4)
- OMD (osteomodulin)
- PDP2 (pyruvate dehydrogenase phosphatase catalytic subunit 2)
- PIGG (phosphatidylinositol glycan anchor biosynthesis class G (EMM blood group))
- PLA2G12A (phospholipase A2 group XIIA)
- PLEKHS1 (pleckstrin homology domain containing S1)
- POLR2D (RNA polymerase II subunit D)
- PRR23A (proline rich 23A)
- PSMB5 (proteasome 20S subunit beta 5)
- PTGR2 (prostaglandin reductase 2)
- RAB11FIP1 (RAB11 family interacting protein 1)
- RBM23 (RNA binding motif protein 23)
- RBM27 (RNA binding motif protein 27)
- RFC2 (replication factor C subunit 2)
- ROMO1 (reactive oxygen species modulator 1)
- RPS15A (ribosomal protein S15a)
- S1PR2 (sphingosine-1-phosphate receptor 2)
- SF3A1 (splicing factor 3a subunit 1)
- SLC31A1 (solute carrier family 31 member 1)
- SLC35E2B (solute carrier family 35 member E2B)
- SLC35E3 (solute carrier family 35 member E3)
- SLC38A9 (solute carrier family 38 member 9)
- SMTNL2 (smoothelin like 2)
- SNTB2 (syntrophin beta 2)
- SSTR2 (somatostatin receptor 2)
- TASL (TLR adaptor interacting with endolysosomal SLC15A4)
- TERF2 (telomeric repeat binding factor 2)
- TMCO1 (transmembrane and coiled-coil domains 1)
- USP32 (ubiquitin specific peptidase 32)
- WDR31 (WD repeat domain 31)
- XIAP (X-linked inhibitor of apoptosis)
- ZBTB8A (zinc finger and BTB domain containing 8A)
- ZNF431 (zinc finger protein 431)

Weak evidence from HITS-CLIP, PMID 27418678 (2):
- POFUT4 (protein O-fucosyltransferase 4)
- RNF149 (ring finger protein 149)

Weak evidence from PAR-CLIP, HITS-CLIP, PMID 21572407 (2):
ACSL4, POP7

Weak evidence from PAR-CLIP, PMID 20371350 (20):
- CEP43 (centrosomal protein 43)
- SRSF2 (serine and arginine rich splicing factor 2)
- RNF11 (ring finger protein 11)
- DLC1 (DLC1 Rho GTPase activating protein)
- ZBTB18 (zinc finger and BTB domain containing 18)
- HPRT1 (hypoxanthine phosphoribosyltransferase 1)
- RO60 (Ro60, Y RNA binding protein)
- IGFBP5 (insulin like growth factor binding protein 5)
- RACGAP1 (Rac GTPase activating protein 1)
- CDK2AP2 (cyclin dependent kinase 2 associated protein 2)
- ABCD2 (ATP binding cassette subfamily D member 2)
- MYLIP (myosin regulatory light chain interacting protein)
- ZNF678 (zinc finger protein 678)
- ZNF107 (zinc finger protein 107)
- CCDC137 (coiled-coil domain containing 137)
- KLHL21 (kelch like family member 21)
- KCNB1 (potassium voltage-gated channel subfamily B member 1)
- NPTX1 (neuronal pentraxin 1)
- DCUN1D3 (defective in cullin neddylation 1 domain containing 3)
- PRRG4 (proline rich and Gla domain 4)

Weak evidence from PAR-CLIP, PMID 21572407 (73):
- ACBD5 (acyl-CoA binding domain containing 5)
- ACVR1 (activin A receptor type 1)
- AKIRIN2 (akirin 2)
- ARHGAP12 (Rho GTPase activating protein 12)
- ARHGEF26 (Rho guanine nucleotide exchange factor 26)
- ASB16 (ankyrin repeat and SOCS box containing 16)
- BMP3 (bone morphogenetic protein 3)
- BRWD1 (bromodomain and WD repeat domain containing 1)
- CBY1 (chibby 1, beta catenin antagonist)
- CCT6A (chaperonin containing TCP1 subunit 6A)
- CDC50A (cell division cycle 50 P4-ATPase accessory subunit A)
- CEP55 (centrosomal protein 55)
- CERCAM (cerebral endothelial cell adhesion molecule)
- CFL2 (cofilin 2)
- CHEK2 (checkpoint kinase 2)
- CHIC1 (cysteine rich hydrophobic domain 1)
- DAD1 (defender against cell death 1)
- DAPK1 (death associated protein kinase 1)
- DEPDC1 (DEP domain containing 1)
- DYNC1LI2 (dynein cytoplasmic 1 light intermediate chain 2)
- EGLN3 (egl-9 family hypoxia inducible factor 3)
- ENPP4 (ectonucleotide pyrophosphatase/phosphodiesterase 4)
- ENPP5 (ectonucleotide pyrophosphatase/phosphodiesterase family member 5)
- FBXO28 (F-box protein 28)
- GNPTAB (N-acetylglucosamine-1-phosphate transferase subunits alpha and beta)
- HOXA5 (homeobox A5)
- HOXB3 (homeobox B3)
- HOXD11 (homeobox D11)
- IER3IP1 (immediate early response 3 interacting protein 1)
- IPMK (inositol polyphosphate multikinase)
- JMY (junction mediating and regulatory protein, p53 cofactor)
- LCLAT1 (lysocardiolipin acyltransferase 1)
- LIPA (lipase A, lysosomal acid type)
- MAVS (mitochondrial antiviral signaling protein)
- MB21D2 (Mab-21 domain containing 2)
- MBNL3 (muscleblind like splicing regulator 3)
- MCC (MCC regulator of Wnt signaling pathway)
- MFF (mitochondrial fission factor)
- MLEC (malectin)
- MSMO1 (methylsterol monooxygenase 1)
- OTUD3 (OTU deubiquitinase 3)
- PHAF1 (phagophore assembly factor 1)
- POGZ (pogo transposable element derived with ZNF domain)
- PPP1R14C (protein phosphatase 1 regulatory inhibitor subunit 14C)
- PPP6R3 (protein phosphatase 6 regulatory subunit 3)
- PRUNE2 (prune homolog 2 with BCH domain)
- PTPRG (protein tyrosine phosphatase receptor type G)
- PURG (purine rich element binding protein G)
- RAB34 (RAB34, member RAS oncogene family)
- RBM43 (RNA binding motif protein 43)
- RDH11 (retinol dehydrogenase 11)
- RLIM (ring finger protein, LIM domain interacting)
- RPF2 (ribosome production factor 2 homolog)
- RPS6KA5 (ribosomal protein S6 kinase A5)
- SAMD8 (sterile alpha motif domain containing 8)
- SATB2 (SATB homeobox 2)
- SEC23B (SEC23 homolog B, COPII component)
- SFTPA1 (surfactant protein A1)
- SMOC1 (SPARC related modular calcium binding 1)
- SUN2 (Sad1 and UNC84 domain containing 2)
- TCF7L2 (transcription factor 7 like 2)
- TENT2 (terminal nucleotidyltransferase 2)
- TRIM4 (tripartite motif containing 4)
- TRPC3 (transient receptor potential cation channel subfamily C member 3)
- TSPAN3 (tetraspanin 3)
- UBE2D2 (ubiquitin conjugating enzyme E2 D2)
- USP13 (ubiquitin specific peptidase 13)
- VPS37A (VPS37A subunit of ESCRT-I)
- WASL (WASP like actin nucleation promoting factor)
- WIPF2 (WAS/WASL interacting protein family member 2)
- ZIC5 (Zic family zinc finger 5)
- ZNF224 (zinc finger protein 224)
- ZNF620 (zinc finger protein 620)

Weak evidence from PAR-CLIP, PMID 22012620 (27):
- ADARB2 (adenosine deaminase RNA specific B2 (inactive))
- ATMIN (ATM interactor)
- ATP6V1C1 (ATPase H+ transporting V1 subunit C1)
- CCND2 (cyclin D2)
- CLCN3 (Cl-/H+ antiporter 3)
- CLEC12B (C-type lectin domain family 12 member B)
- COX20 (cytochrome c oxidase assembly factor COX20)
- CUL3 (cullin 3)
- DPYSL2 (dihydropyrimidinase like 2)
- DSTYK (dual serine/threonine and tyrosine protein kinase)
- ERBIN (erbb2 interacting protein)
- HABP4 (hyaluronan binding protein 4)
- HADHB (hydroxyacyl-CoA dehydrogenase trifunctional multienzyme complex subunit beta)
- KREMEN1 (kringle containing transmembrane protein 1)
- LDLR (low density lipoprotein receptor)
- LEFTY1 (left-right determination factor 1)
- MBNL1 (muscleblind like splicing regulator 1)
- PAFAH1B2 (platelet activating factor acetylhydrolase 1b catalytic subunit 2)
- PEX13 (peroxisomal biogenesis factor 13)
- PIGA (phosphatidylinositol glycan anchor biosynthesis class A)
- RAG1 (recombination activating 1)
- RFX7 (regulatory factor X7)
- RPRD2 (regulation of nuclear pre-mRNA domain containing 2)
- SALL3 (spalt like transcription factor 3)
- SLC12A7 (solute carrier family 12 member 7)
- TGFBR2 (transforming growth factor beta receptor 2)
- TRIM71 (tripartite motif containing 71)

Weak evidence from PAR-CLIP, PMID 22100165 (5):
CDADC1 PRNP CDK19 WNK3 UQCRB

Weak evidence from PAR-CLIP, PMID 22291592 (2):
NUS1 SNX5

Weak evidence from PAR-CLIP, PMID 23446348 (36):
ATP6V0D1 CALM2 CEP170 CLIC4 GRB10 KLHL36 LMLN LZIC MSANTD4 MTPN NABP1 NACC2 NCAPD2 NIPA1 PARP1 PHF12 POLR1B PPIG PRKAA1 QKI RAN RBM20 RFT1 RRAGD SLC46A1
SMAD4 SPART UBBP4 UBE2D3 UBN2 VPS37B ZNF154 ZNF317 ZNF354B ZNF417 ZNF711

Weak evidence from PAR-CLIP, PMID 23592263 (63):
ANKRD50, ARHGAP1, ATP6V1B2, BLCAP, BTBD3, BTF3L4, CAPRIN2, CCNA2, CNOT4, COX10, DICER1, DLG5, EDN1, ELL2, EOGT, FOXQ1, FZD6, G6PC1, GMFB, GPRC5A, HBP1, HSPA8, KCTD10, KIF13A, KLF6,
MAP3K9, MIGA2, MMGT1, MRPL52, NFIB, NKAPD1, OSBP, PDRG1, PDZD11, PNRC1, PPP6R1, PXK, RAB14, RAB5B, RPS27A, SECISBP2L, SERINC3, SIK1, SLC38A2, SNAPIN, SNTB1, SOX4, STX16, STX6, TAOK1,
THRA, TMOD3, TNFRSF10B, TNRC6A, TNRC6B, TPP1, UBB, YY1, ZBTB7B, ZFYVE26, ZFYVE9, ZNF24, ZNF800

Weak evidence from PAR-CLIP, PMID 24398324 (20):
CAMSAP2, CLIP1, ESR1, GALNT4, KIAA1191, MAP7, MAPK1, MAPRE3, MID1IP1, NRBF2, PLEKHF2, POC1B-GALNT4, PPP1R15B, PTPN4, STARD13, TRIM37, TXNIP, ZBTB4, ZMAT3, ZNF12

Weak evidence from PAR-CLIP, PMID 26701625 (8):
CSNK2A1, DCBLD2, DDX6, EREG, FXR1, SEC16A, UBC, ZBTB7A

Weak evidence from PAR-CLIP, PMID 27292025 (16):
SLC10A3, PRPF38A, TIMM50, ATP6V0E1, SIGLEC9, GPR161, QSOX1, MREG, GRSF1, ABCG8, GPR75, ARL6IP1, IFITM1, ARSA, MAPKAPK5, ORC1
